Possible Homo sapiens genes, matched automatically to the figure's text: SIRT6, CD4, FOXP3
Possible Mus musculus genes, matched automatically to the figure's text: Sirt6, Cd4, Myc, Foxp3

Caption: Schematic diagram of the therapeutic effects mediated by SIRT6-expressing ERC-Exos on AR. As previously described, ERC-Exos are obtained from the supernatant of ERCs by ultracentrifugation. Then, BALB/c hearts are transplanted into the abdomen of C57BL/6 recipients to construct a heterotopic cardiac transplantation model. And ERC-Exo treatment can alleviate AR in recipient mice by tail vein injection. In terms of mechanism, after the ERC-Exos are injected into recipient mice, they reach all parts of the body with blood circulation, including lesion sites or peripheral lymphoid organs, such as the spleen, and then can be phagocytized by peripheral naïve CD4+ T cells, leading to an increased SIRT6 expression level in these T cells. Increased SIRT6 in naïve CD4+ T cells can inhibit the transcription and translation of c-Myc through its histone deacetylation and then downregulate the key proteins of glutaminolysis, ASCT2 and GLS1. Thus, SIRT6-expressing ERC-Exos can weaken c-Myc-dependent glutaminolysis in naïve CD4+ T cells. Due to the weakened glutaminolysis, the activity of mTORC1, the downstream pathway of glutaminolysis process, is also inhibited, so the differentiation of naïve T cells into Th1/Th17 is weakened and Treg differentiation is increased
Paper: Sirtuin 6 mediates the therapeutic effect of endometrial regenerative cell-derived exosomes in alleviation of acute transplant rejection by weakening c-myc-dependent glutaminolysis. Tong Liu, et al. Front Cell Dev Biol. 2025;13(NA). PMC12488686, F8
Pathway figure: Therapeutic effects mediated by SIRT6-expressing ERC-Exos on AR
